CCL26 (MIP-4alpha / Eotaxin-3)
Organism: Homo sapiens

Receptors in cell-cell communication lists:
1. CCR3 (C-C chemokine receptor type 3): listed by Kirouac 2010